Ortholog: ribosomal RNA-processing protein 9
KEGG ortholog K14793
Symbol: RRP9

Functional classification:
* KEGG Orthology (KO) > Brite Hierarchies > Protein families: genetic information processing > Ribosome biogenesis
* Ribosome biogenesis > Eukaryotic type > 90S particles > Other 90S particles

Genes in model organisms:
* Homo sapiens (human): RRP9
* Mus musculus (house mouse): Rrp9
* Drosophila melanogaster (fruit fly): U3-55K
* Caenorhabditis elegans (nematode): T02H6.1
* Saccharomyces cerevisiae (budding yeast): RRP9
* Arabidopsis thaliana (thale cress): YAO, EMB2271
* Rattus norvegicus (rat): Rrp9
* Danio rerio (zebrafish): rrp9
* Schizosaccharomyces pombe (fission yeast): rrp9
* Oryza sativa japonica (Japanese rice): 4333495

Cross-references:
* COG: COG2319

References:
* Venema J et al. Yeast Rrp9p is an evolutionarily conserved U3 snoRNP protein essential for early pre-rRNA processing cleavages and requires box C for its association. RNA 6:1660-71 (2000) doi:10.1017/s1355838200001369
